Organism: Homo sapiens
Location: Cytoplasm
General function: Involved in transport
Specific function: Phosphatidylinositol transfer proteins mediate the monomeric transport of lipids by shielding a lipid from the aqueous environment and binding the lipid in a hydrophobic cavity. Able to transfer phosphatidylinositol in vitro
Domains: IP_trans (PF02121)

Associated metabolites:
Phosphatidylinositol-3,4,5-trisphosphate; PI(16:0/16:0); PI(16:0/16:1(9Z)); PI(16:0/16:2(9Z,12Z)); PI(16:0/18:0); PI(16:0/18:1(11Z)); PI(16:0/18:1(9Z)); PI(16:0/18:2(9Z,12Z)); PI(16:0/20:0); PI(16:0/20:2(11Z,14Z)); PI(16:0/20:3(5Z,8Z,11Z)); PI(16:0/20:3(8Z,11Z,14Z)); PI(16:0/20:4(5Z,8Z,11Z,14Z)); PI(16:0/20:4(8Z,11Z,14Z,17Z)); PI(16:0/22:2(13Z,16Z)); PI(16:0/22:3(10Z,13Z,16Z)); PI(16:0/22:4(10Z,13Z,16Z,19Z)); PI(16:0/22:4(7Z,10Z,13Z,16Z)); PI(16:0/22:5(4Z,7Z,10Z,13Z,16Z)); PI(16:0/22:5(7Z,10Z,13Z,16Z,19Z)); PI(16:1(9Z)/16:0); PI(16:1(9Z)/16:1(9Z)); PI(16:1(9Z)/18:0); PI(16:1(9Z)/18:1(11Z)); PI(16:1(9Z)/18:1(9Z)); PI(16:2(9Z,12Z)/16:0); PI(16:2(9Z,12Z)/18:0); PI(16:2(9Z,12Z)/22:3(10Z,13Z,16Z)); PI(18:0/16:0); PI(18:0/16:1(9Z)); PI(18:0/16:2(9Z,12Z)); PI(18:0/18:0); PI(18:0/18:2(9Z,12Z)); PI(18:0/18:3(6Z,9Z,12Z)); PI(18:0/18:3(9Z,12Z,15Z)); PI(18:0/20:2(11Z,14Z)); PI(18:0/20:3(5Z,8Z,11Z)); PI(18:0/20:3(8Z,11Z,14Z)); PI(18:0/20:4(5Z,8Z,11Z,14Z)); PI(18:0/20:4(8Z,11Z,14Z,17Z)); PI(18:0/22:4(10Z,13Z,16Z,19Z)); PI(18:0/22:4(7Z,10Z,13Z,16Z)); PI(18:0/22:5(4Z,7Z,10Z,13Z,16Z)); PI(18:0/22:5(7Z,10Z,13Z,16Z,19Z)); PI(18:0/22:6(4Z,7Z,10Z,13Z,16Z,19Z)); PI(18:1(11Z)/16:0); PI(18:1(11Z)/16:1(9Z)); PI(18:1(11Z)/18:1(11Z)); PI(18:1(11Z)/18:1(9Z)); PI(18:1(11Z)/18:2(9Z,12Z)); PI(18:1(11Z)/18:3(6Z,9Z,12Z)); PI(18:1(11Z)/18:3(9Z,12Z,15Z)); PI(18:1(11Z)/20:1(11Z)); PI(18:1(11Z)/20:3(5Z,8Z,11Z)); PI(18:1(11Z)/20:3(8Z,11Z,14Z)); PI(18:1(11Z)/20:4(5Z,8Z,11Z,14Z)); PI(18:1(11Z)/20:4(8Z,11Z,14Z,17Z)); PI(18:1(9Z)/16:0); PI(18:1(9Z)/16:1(9Z)); PI(18:1(9Z)/18:1(11Z)); PI(18:1(9Z)/18:1(9Z)); PI(18:1(9Z)/18:2(9Z,12Z)); PI(18:1(9Z)/18:3(6Z,9Z,12Z)); PI(18:1(9Z)/18:3(9Z,12Z,15Z)); PI(18:1(9Z)/20:1(11Z)); PI(18:1(9Z)/20:3(5Z,8Z,11Z)); PI(18:1(9Z)/20:3(8Z,11Z,14Z)); PI(18:1(9Z)/20:4(5Z,8Z,11Z,14Z)); PI(18:1(9Z)/20:4(8Z,11Z,14Z,17Z)); PI(18:2(9Z,12Z)/16:0); PI(18:2(9Z,12Z)/18:0); PI(18:2(9Z,12Z)/18:1(11Z)); PI(18:2(9Z,12Z)/18:1(9Z)); PI(18:2(9Z,12Z)/18:2(9Z,12Z)); PI(18:2(9Z,12Z)/20:0); PI(18:2(9Z,12Z)/20:1(11Z)); PI(18:2(9Z,12Z)/20:2(11Z,14Z)); PI(18:2(9Z,12Z)/20:3(5Z,8Z,11Z)); PI(18:2(9Z,12Z)/20:3(8Z,11Z,14Z)); PI(18:2(9Z,12Z)/22:2(13Z,16Z)); PI(18:2(9Z,12Z)/22:3(10Z,13Z,16Z)); PI(18:3(6Z,9Z,12Z)/18:0); PI(18:3(6Z,9Z,12Z)/18:1(11Z)); PI(18:3(6Z,9Z,12Z)/18:1(9Z)); PI(18:3(6Z,9Z,12Z)/22:3(10Z,13Z,16Z)); PI(18:3(9Z,12Z,15Z)/18:0); PI(18:3(9Z,12Z,15Z)/18:1(11Z)); PI(18:3(9Z,12Z,15Z)/18:1(9Z)); PI(18:3(9Z,12Z,15Z)/22:3(10Z,13Z,16Z)); PI(20:0/16:0); PI(20:0/18:2(9Z,12Z)); PI(20:0/20:3(8Z,11Z,14Z)); PI(20:0/20:4(5Z,8Z,11Z,14Z)); PI(20:1(11Z)/18:1(11Z)); PI(20:1(11Z)/18:1(9Z)); PI(20:1(11Z)/18:2(9Z,12Z)); PI(20:1(11Z)/20:4(5Z,8Z,11Z,14Z)); PI(20:1(11Z)/20:4(8Z,11Z,14Z,17Z)); PI(20:2(11Z,14Z)/16:0); PI(20:2(11Z,14Z)/18:0); PI(20:2(11Z,14Z)/18:2(9Z,12Z)); PI(20:2(11Z,14Z)/20:2(11Z,14Z)); PI(20:3(5Z,8Z,11Z)/16:0); PI(20:3(5Z,8Z,11Z)/18:0); PI(20:3(5Z,8Z,11Z)/18:1(11Z)); PI(20:3(5Z,8Z,11Z)/18:1(9Z)); PI(20:3(5Z,8Z,11Z)/18:2(9Z,12Z)); PI(20:3(5Z,8Z,11Z)/20:3(5Z,8Z,11Z)); PI(20:3(5Z,8Z,11Z)/20:3(8Z,11Z,14Z)); PI(20:3(8Z,11Z,14Z)/16:0); PI(20:3(8Z,11Z,14Z)/18:0); PI(20:3(8Z,11Z,14Z)/18:1(11Z)); PI(20:3(8Z,11Z,14Z)/18:1(9Z)); PI(20:3(8Z,11Z,14Z)/18:2(9Z,12Z)); PI(20:3(8Z,11Z,14Z)/20:3(5Z,8Z,11Z)); PI(20:3(8Z,11Z,14Z)/20:3(8Z,11Z,14Z)); PI(20:4(5Z,8Z,11Z,14Z)/16:0); PI(20:4(5Z,8Z,11Z,14Z)/18:0); PI(20:4(5Z,8Z,11Z,14Z)/18:1(11Z)); PI(20:4(5Z,8Z,11Z,14Z)/18:1(9Z)); PI(20:4(5Z,8Z,11Z,14Z)/20:0); PI(20:4(5Z,8Z,11Z,14Z)/20:1(11Z)); PI(20:4(8Z,11Z,14Z,17Z)/16:0); PI(20:4(8Z,11Z,14Z,17Z)/18:0); PI(20:4(8Z,11Z,14Z,17Z)/18:1(11Z)); PI(20:4(8Z,11Z,14Z,17Z)/18:1(9Z)); PI(20:4(8Z,11Z,14Z,17Z)/20:0); PI(20:4(8Z,11Z,14Z,17Z)/20:1(11Z)); PI(22:2(13Z,16Z)/16:0); PI(22:2(13Z,16Z)/18:2(9Z,12Z)); PI(22:3(10Z,13Z,16Z)/16:0); PI(22:3(10Z,13Z,16Z)/16:2(9Z,12Z)); PI(22:3(10Z,13Z,16Z)/18:2(9Z,12Z)); PI(22:3(10Z,13Z,16Z)/18:3(6Z,9Z,12Z)); PI(22:3(10Z,13Z,16Z)/18:3(9Z,12Z,15Z)); PI(22:4(10Z,13Z,16Z,19Z)/16:0); PI(22:4(10Z,13Z,16Z,19Z)/18:0); PI(22:4(7Z,10Z,13Z,16Z)/16:0); PI(22:4(7Z,10Z,13Z,16Z)/18:0); PI(22:5(4Z,7Z,10Z,13Z,16Z)/16:0); PI(22:5(4Z,7Z,10Z,13Z,16Z)/18:0); PI(22:5(7Z,10Z,13Z,16Z,19Z)/16:0); PI(22:5(7Z,10Z,13Z,16Z,19Z)/18:0); PI(22:6(4Z,7Z,10Z,13Z,16Z,19Z)/18:0); PIP(16:0/22:4(10Z,13Z,16Z,19Z)); PIP(16:0/18:0); PIP(16:0/18:1(11Z)); PIP[3'](16:0/18:1(9Z)); PIP(16:0/18:2(9Z,12Z)); PIP(16:0/20:1(11Z)); PIP(16:0/20:2(11Z,14Z)); PIP(16:0/20:3(5Z,8Z,11Z)); PIP(16:0/20:3(8Z,11Z,14Z)); PIP(16:0/20:4(5Z,8Z,11Z,14Z)); PIP(16:0/20:4(8Z,11Z,14Z,17Z)); PIP(16:0/22:2(13Z,16Z)); PIP(16:0/22:4(7Z,10Z,13Z,16Z)); PIP(16:0/22:5(4Z,7Z,10Z,13Z,16Z)); PIP(16:0/22:5(7Z,10Z,13Z,16Z,19Z)); PIP(16:1(9Z)/16:1(9Z)); PIP(16:1(9Z)/18:0); PIP(16:1(9Z)/18:1(11Z)); PIP(16:1(9Z)/18:1(9Z)); PIP(16:2(9Z,12Z)/16:0); PIP(16:2(9Z,12Z)/18:0); PIP(16:2(9Z,12Z)/22:3(10Z,13Z,16Z)); PIP(18:0/16:0); PIP(18:0/16:1(9Z)); PIP(18:0/16:2(9Z,12Z)); PIP(18:0/18:1(11Z)); PIP(18:0/18:1(9Z)); PIP(18:0/18:2(9Z,12Z)); PIP(18:0/18:3(6Z,9Z,12Z)); PIP(18:0/18:3(9Z,12Z,15Z)); PIP(18:0/20:3(5Z,8Z,11Z)); PIP(18:0/20:3(8Z,11Z,14Z)); PIP(18:0/20:4(5Z,8Z,11Z,14Z)); PIP(18:0/20:4(8Z,11Z,14Z,17Z)); PIP(18:1(11Z)/16:0); PIP(18:1(11Z)/16:1(9Z)); PIP(18:1(11Z)/18:0); PIP(18:1(11Z)/18:1(11Z)); PIP(18:1(11Z)/18:1(9Z)); PIP(18:1(11Z)/18:2(9Z,12Z)); PIP(18:1(11Z)/18:3(6Z,9Z,12Z)); PIP(18:1(11Z)/20:3(5Z,8Z,11Z)); PIP(18:1(11Z)/20:3(8Z,11Z,14Z)); PIP(18:1(11Z)/20:4(5Z,8Z,11Z,14Z)); PIP(18:1(11Z)/20:4(8Z,11Z,14Z,17Z)); PIP(18:1(15Z)/20:1(11Z)); PIP(18:1(9Z)/16:0); PIP(18:1(9Z)/16:1(9Z)); PIP(18:1(9Z)/18:0); PIP(18:1(9Z)/18:1(11Z)); PIP(18:1(9Z)/18:1(9Z)); PIP(18:1(9Z)/18:2(9Z,12Z)); PIP(18:1(9Z)/20:1(11Z)); PIP(18:1(9Z)/20:3(5Z,8Z,11Z)); PIP(18:1(9Z)/20:3(8Z,11Z,14Z)); PIP(18:1(9Z)/20:4(5Z,8Z,11Z,14Z)); PIP(18:1(9Z)/20:4(8Z,11Z,14Z,17Z)); PIP(18:1(9Z)/18:3(6Z,9Z,12Z)); PIP(18:2(9Z,12Z)/16:0); PIP(18:2(9Z,12Z)/18:0); PIP(18:2(9Z,12Z)/18:1(11Z)); PIP(18:2(9Z,12Z)/18:1(9Z)); PIP(18:2(9Z,12Z)/18:2(9Z,12Z)); PIP(18:2(9Z,12Z)/20:0); PIP(18:2(9Z,12Z)/20:1(11Z)); PIP(18:2(9Z,12Z)/20:2(11Z,14Z)); PIP(18:2(9Z,12Z)/20:3(5Z,8Z,11Z)); PIP(18:2(9Z,12Z)/20:3(8Z,11Z,14Z)); PIP(18:3(6Z,9Z,12Z)/18:0); PIP(18:3(6Z,9Z,12Z)/18:1(11Z)); PIP(18:3(6Z,9Z,12Z)/18:1(9Z)); PIP(18:3(9Z,12Z,15Z)/18:0); PIP(20:0/18:2(9Z,12Z)); PIP(20:1(11Z)/16:0); PIP(20:1(11Z)/18:1(11Z)); PIP(20:1(11Z)/18:1(9Z)); PIP(20:1(11Z)/18:2(9Z,12Z)); PIP(20:2(11Z,14Z)/18:0); PIP(20:2(11Z,14Z)/16:0); PIP(20:2(11Z,14Z)/18:2(9Z,12Z)); PIP(20:3(5Z,8Z,11Z)/16:0); PIP(20:3(5Z,8Z,11Z)/18:0); PIP(20:3(5Z,8Z,11Z)/18:1(11Z)); PIP(20:3(5Z,8Z,11Z)/18:1(9Z)); PIP(20:3(5Z,8Z,11Z)/18:2(9Z,12Z)); PIP(20:3(8Z,11Z,14Z)/16:0); PIP(20:3(8Z,11Z,14Z)/18:0); PIP(20:3(8Z,11Z,14Z)/18:1(11Z)); PIP(20:3(8Z,11Z,14Z)/18:1(9Z)); PIP(20:3(8Z,11Z,14Z)/18:2(9Z,12Z)); PIP(20:4(5Z,8Z,11Z,14Z)/16:0); PIP(20:4(5Z,8Z,11Z,14Z)/18:0); PIP(20:4(5Z,8Z,11Z,14Z)/18:1(11Z)); PIP(20:4(5Z,8Z,11Z,14Z)/18:1(9Z)); PIP(20:4(8Z,11Z,14Z,17Z)/16:0); PIP(20:4(8Z,11Z,14Z,17Z)/18:0); PIP(20:4(8Z,11Z,14Z,17Z)/18:1(11Z)); PIP(20:4(8Z,11Z,14Z,17Z)/18:1(9Z)); PIP(22:2(13Z,16Z)/16:0); PIP(22:3(10Z,13Z,16Z)/16:2(9Z,12Z)); PIP(22:4(10Z,13Z,16Z,19Z)/16:0); PIP(22:4(7Z,10Z,13Z,16Z)/16:0); PIP(22:5(4Z,7Z,10Z,13Z,16Z)/16:0); PIP(22:5(7Z,10Z,13Z,16Z,19Z)/16:0); PIP2(16:0/16:0); PIP2(16:0/16:1(9Z)); PIP2(16:0/16:2(9Z,12Z)); PIP2(16:0/18:0); PIP2(16:0/18:1(11Z)); PIP2(16:0/18:1(9Z)); PIP2(16:0/18:2(9Z,12Z)); PIP2(16:0/20:1(11Z)); PIP2(16:0/20:2(11Z,14Z)); PIP2(16:0/20:3(5Z,8Z,11Z)); PIP2(16:0/20:3(8Z,11Z,14Z)); PIP2(16:0/20:4(5Z,8Z,11Z,14Z)); PIP2(16:0/20:4(8Z,11Z,14Z,17Z)); PIP2(16:0/22:2(13Z,16Z)); PIP2(16:0/22:3(10Z,13Z,16Z)); PIP2(16:0/22:4(10Z,13Z,16Z,19Z)); PIP2(16:0/22:4(7Z,10Z,13Z,16Z)); PIP2(16:0/22:5(4Z,7Z,10Z,13Z,16Z)); PIP2(16:0/22:5(7Z,10Z,13Z,16Z,19Z)); PIP2(16:1(9Z)/16:0); PIP2(16:1(9Z)/16:1(9Z)); PIP2(16:1(9Z)/18:0); PIP2(16:1(9Z)/18:1(11Z)); PIP2(16:1(9Z)/18:1(9Z)); PIP2(16:2(9Z,12Z)/16:0); PIP2(16:2(9Z,12Z)/18:0); PIP2(16:2(9Z,12Z)/22:3(10Z,13Z,16Z)); PIP2(18:0/16:0); PIP2(18:0/16:1(9Z)); PIP2(18:0/16:2(9Z,12Z)); PIP2(18:0/18:1(11Z)); PIP2(18:0/18:1(9Z)); PIP2(18:0/18:2(9Z,12Z)); PIP2(18:0/18:3(6Z,9Z,12Z)); PIP2(18:0/18:3(9Z,12Z,15Z)); PIP2(18:0/20:2(11Z,14Z)); PIP2(18:0/20:3(5Z,8Z,11Z)); PIP2(18:0/20:3(8Z,11Z,14Z)); PIP2(18:0/20:4(5Z,8Z,11Z,14Z)); PIP2(18:0/20:4(8Z,11Z,14Z,17Z)); PIP2(18:1(11Z)/16:0); PIP2(18:1(11Z)/16:1(9Z)); PIP2(18:1(11Z)/18:0); PIP2(18:1(11Z)/18:1(11Z)); PIP2(18:1(11Z)/18:1(9Z)); PIP2(18:1(11Z)/18:2(9Z,12Z)); PIP2(18:1(11Z)/18:3(6Z,9Z,12Z)); PIP2(18:1(11Z)/18:3(9Z,12Z,15Z)); PIP2(18:1(11Z)/20:1(11Z)); PIP2(18:1(11Z)/20:3(5Z,8Z,11Z)); PIP2(18:1(11Z)/20:3(8Z,11Z,14Z)); PIP2(18:1(11Z)/20:4(5Z,8Z,11Z,14Z)); PIP2(18:1(11Z)/20:4(8Z,11Z,14Z,17Z)); PIP2(18:1(9Z)/16:0); PIP2(18:1(9Z)/16:1(9Z)); PIP2(18:1(9Z)/18:0); PIP2(18:1(9Z)/18:1(11Z)); PIP2(18:1(9Z)/18:1(9Z)); PIP2(18:1(9Z)/18:2(9Z,12Z)); PIP2(18:1(9Z)/18:3(6Z,9Z,12Z)); PIP2(18:1(9Z)/18:3(9Z,12Z,15Z)); PIP2(18:1(9Z)/20:1(11Z)); PIP2(18:1(9Z)/20:3(5Z,8Z,11Z)); PIP2(18:1(9Z)/20:3(8Z,11Z,14Z)); PIP2(18:1(9Z)/20:4(5Z,8Z,11Z,14Z)); PIP2(18:1(9Z)/20:4(8Z,11Z,14Z,17Z)); PIP2(18:2(9Z,12Z)/16:0); PIP2(18:2(9Z,12Z)/18:0); PIP2(18:2(9Z,12Z)/18:1(11Z)); PIP2(18:2(9Z,12Z)/18:1(9Z)); PIP2(18:2(9Z,12Z)/18:2(9Z,12Z)); PIP2(18:2(9Z,12Z)/20:0); PIP2(18:2(9Z,12Z)/20:1(11Z)); PIP2(18:2(9Z,12Z)/20:2(11Z,14Z)); PIP2(18:2(9Z,12Z)/20:3(5Z,8Z,11Z)); PIP2(18:2(9Z,12Z)/20:3(8Z,11Z,14Z)); PIP2(18:3(6Z,9Z,12Z)/18:0); PIP2(18:3(6Z,9Z,12Z)/18:1(11Z)); PIP2(18:3(6Z,9Z,12Z)/18:1(9Z)); PIP2(18:3(9Z,12Z,15Z)/18:0); PIP2(18:3(9Z,12Z,15Z)/18:1(11Z)); PIP2(18:3(9Z,12Z,15Z)/18:1(9Z)); PIP2(20:0/18:2(9Z,12Z)); PIP2(20:1(11Z)/16:0); PIP2(20:1(11Z)/18:1(11Z)); PIP2(20:1(11Z)/18:1(9Z)); PIP2(20:1(11Z)/18:2(9Z,12Z)); PIP2(20:2(11Z,14Z)/16:0); PIP2(20:2(11Z,14Z)/18:0); PIP2(20:2(11Z,14Z)/18:2(9Z,12Z)); PIP2(20:3(5Z,8Z,11Z)/16:0); PIP2(20:3(5Z,8Z,11Z)/18:0); PIP2(20:3(5Z,8Z,11Z)/18:1(11Z)); PIP2(20:3(5Z,8Z,11Z)/18:1(9Z)); PIP2(20:3(5Z,8Z,11Z)/18:2(9Z,12Z)); PIP2(20:3(8Z,11Z,14Z)/16:0); PIP2(20:3(8Z,11Z,14Z)/18:0); PIP2(20:3(8Z,11Z,14Z)/18:1(11Z)); PIP2(20:3(8Z,11Z,14Z)/18:1(9Z)); PIP2(20:3(8Z,11Z,14Z)/18:2(9Z,12Z)); PIP2(20:4(5Z,8Z,11Z,14Z)/16:0); PIP2(20:4(5Z,8Z,11Z,14Z)/18:0); PIP2(20:4(5Z,8Z,11Z,14Z)/18:1(11Z)); PIP2(20:4(5Z,8Z,11Z,14Z)/18:1(9Z)); PIP2(20:4(8Z,11Z,14Z,17Z)/16:0); PIP2(20:4(8Z,11Z,14Z,17Z)/18:0); PIP2(20:4(8Z,11Z,14Z,17Z)/18:1(11Z)); PIP2(20:4(8Z,11Z,14Z,17Z)/18:1(9Z)); PIP2(22:2(13Z,16Z)/16:0); PIP2(22:3(10Z,13Z,16Z)/16:0); PIP2(22:3(10Z,13Z,16Z)/16:2(9Z,12Z)); PIP2(22:4(10Z,13Z,16Z,19Z)/16:0); PIP2(22:4(7Z,10Z,13Z,16Z)/16:0); PIP2(22:5(4Z,7Z,10Z,13Z,16Z)/16:0); PIP2(22:5(7Z,10Z,13Z,16Z,19Z)/16:0); PIP3(16:0/16:0); PIP3(16:0/16:1(9Z)); PIP3(16:0/18:1(11Z)); PIP3(16:0/18:1(9Z)); PIP3(18:0/16:1(9Z)); PIP3(18:0/18:1(11Z)); PIP3(18:0/18:1(9Z)); PIP3(18:1(11Z)/18:1(11Z)); PIP3(18:1(11Z)/18:1(9Z)); PIP3(18:1(11Z)/20:3(5Z,8Z,11Z)); PIP3(18:1(11Z)/20:3(8Z,11Z,14Z)); PIP3(18:1(9Z)/18:1(11Z)); PIP3(18:1(9Z)/18:1(9Z)); PIP3(18:1(9Z)/20:3(5Z,8Z,11Z)); PIP3(18:1(9Z)/20:3(8Z,11Z,14Z)); PIP3(18:2(9Z,12Z)/20:1(11Z))

Gene Ontology:
Component: cell part; intracellular
Process: establishment of localization; transport

References:
PMID 15489334, PMID 10531358

Protein: Cytoplasmic phosphatidylinositol transfer protein 1 (gene PITPNC1, UniProt Q9UKF7, HMDBP07335, locus 17q24.2); also called M-rdgB beta, Mammalian rdgB homolog beta, MrdgBbeta, RdgBbeta, Retinal degeneration B homolog beta